# Insulin-like growth factor 1 receptor (gene IGF1R, UniProt Q05688, BMDBP00143)

Organism: Bos taurus
Type: enzyme
EC: 2.7.10.1
General function: Involved in ATP binding
Specific function: Receptor tyrosine kinase which mediates actions of insulin-like growth factor 1 (IGF1). Binds IGF1 with high affinity and IGF2 and insulin (INS) with a lower affinity. The activated IGF1R is involved in cell growth and survival control. IGF1R is crucial for tumor transformation and survival of malignant cell. Ligand binding activates the receptor kinase, leading to receptor autophosphorylation, and tyrosines phosphorylation of multiple substrates, that function as signaling adapter proteins including, the insulin-receptor substrates (IRS1/2), Shc and 14-3-3 proteins. Phosphorylation of IRSs proteins lead to the activation of two main signaling pathways: the PI3K-AKT/PKB pathway and the Ras-MAPK pathway. The result of activating the MAPK pathway is increased cellular proliferation, whereas activating the PI3K pathway inhibits apoptosis and stimulates protein synthesis. Phosphorylated IRS1 can activate the 85 kDa regulatory subunit of PI3K (PIK3R1), leading to activation of several downstream substrates, including protein AKT/PKB. AKT phosphorylation, in turn, enhances protein synthesis through mTOR activation and triggers the antiapoptotic effects of IGFIR through phosphorylation and inactivation of BAD. In parallel to PI3K-driven signaling, recruitment of Grb2/SOS by phosphorylated IRS1 or Shc leads to recruitment of Ras and activation of the ras-MAPK pathway. In addition to these two main signaling pathways IGF1R signals also through the Janus kinase/signal transducer and activator of transcription pathway (JAK/STAT). Phosphorylation of JAK proteins can lead to phosphorylation/activation of signal transducers and activators of transcription (STAT) proteins. In particular activation of STAT3, may be essential for the transforming activity of IGF1R. The JAK/STAT pathway activates gene transcription and may be responsible for the transforming activity. JNK kinases can also be activated by the IGF1R. IGF1 exerts inhibiting activities on JNK activation via phosphorylation and inhibition of MAP3K5/ASK1, which is able to directly associate with the IGF1R (By similarity). When present in a hybrid receptor with INSR, binds IGF1 (By similarity).

## Reactions
Insulin receptor substrate 1 => Insulin receptor substrate 1 with Phosphorylation
Insulin receptor substrate 2 => Insulin receptor substrate 2 with Phosphorylation
SHC-transforming protein 1 => SHC-transforming protein 1 with phosphorylation

## Pathways
CXCR4 Signaling Pathway (SMP0120933); GnRH Signaling Pathway (SMP0120925); Growth Hormone Signaling Pathway (SMP0120923); Insulin Signalling (SMP0108189); Ion Channel and Phorbal Esters Signaling Pathway (SMP0120945); Leucine Stimulation on Insulin Signaling (SMP0108000)

## Associated metabolites
ADP; Phosphate